Organism: Escherichia coli (strain K12 / MC4100 / BW2952)

Member: Cytochrome c-552, gene nrfA (BWG_3784), UniProt C5A163, EC 1.7.2.2
  6 Fe(III)-[cytochrome c] + NH4(+) + 2 H2O = 6 Fe(II)-[cytochrome c] + nitrite + 8 H(+) [RHEA:13089]
  Cofactors: Ca(2+), heme c
  Location: Periplasm
  Evidence for the pathway: by sequence model

Pathway: nitrate reduction (assimilation) (nitrogen metabolism) in Escherichia coli (strain K12 / MC4100 / BW2952).
